Cancer stem cells, epithelial-mesenchymal transition, ATP and their roles in drug resistance in cancer
Cancer stem cells, epithelial-mesenchymal transition, ATP and their roles in drug resistance in cancer. Haiyun Zhang, et al. Cancer Drug Resist. 2021;4(3):684-709. PMC8315560, F1

Mechanisms related to CSC and EMT involved in drug resistance in cancer described in this review. The CSC phenotype is a plastic state and can be adopted by most cancer cells. CSCs are slow-cycling or quiescent, and circumvent therapies targeting rapidly-dividing cells. CSCs exhibit increased activities of detoxifying proteins including ALDH and ABC transporters (P-gp, BCRP). CSCs maintain low levels of ROS by metabolic reprogramming and/or auto/mitophagy to protect from radio- and chemo-therapies. Hypoxia and Hifα are crucial regulators of metabolic reprogramming primarily by increasing flux to glycolysis and antioxidant production (e.g., GSH) and inducing autophagy. Hypoxia and Hifα are also emerging inducers of EMT/CSC phenotype, one of the mechanisms is via NF-κB signaling pathway activation (not shown in the figure). EMT is a crucial regulator of and tightly interconnected with CSC, their involvement in drug resistance may represent different manifestations of the EMT/CSC phenotype. Activation of diverse signaling pathways are involved in the induction of EMT/CSC phenotype, including developmental pathways (e.g., Wnt/β-catenin, Hh/Gli1, Notch), cell survival pathways (e.g., GFR), and EMT-related pathways (e.g., TGF-β/SMAD signaling). The above pathways act independently or cross talk with each other to induce EMT/CSC phenotypes, leading to elevated drug resistance by various mechanisms: (1) The activation of these pathways allows the maintenance of CSC properties, including enhanced drug resistance. (2) These pathways converge on EMT-TFs (e.g., Snail, Slug, Zeb, Twist, FOX, etc.) to alter the expression of EMT markers (e.g., increase in N-cadherin, vimentin; decrease in E-cadherin) and induce EMT; the downstream transcription factor of the above pathways, as well as EMT-TFs, can upregulate ABC transporters, leading to enhanced drug efflux. EMT-TFs also enhance stemness and anti-apoptotic signaling. (3) The activation of these pathways is associated with enhanced anti-apoptotic machinery and thereby promotes tumor cell survival. (4) Certain pathways and EMT-TFs like Zeb1 can enhance ATM and CHK1/2-mediated DNA-damage repair and promote resistance to genotoxic therapies. (5) Non-cancer cells such as CAFs and TAMs in the TME can also activate these signaling pathways by secreted proteins and thus promote drug resistance. CSC: Cancer stem cell; EMT: epithelial-mesenchymal transition; ALDH: aldehyde dehydrogenase; ABC transporters: ATP-binding cassette (ABC) transporters; P-gp: P-glycoprotein; BCRP: breast cancer resistance protein; ROS: reactive oxygen species; Hifα: hypoxia-inducible factors α; GSH: glutathione; NF-κB: nuclear factor-κB; Hh: Hedgehog; GFR: growth factor receptor; TGF-β: transforming growth factor-β; EMT-TFs: EMT-inducing transcriptional factors; Zeb: zinc finger E-box binding homeobox; FOX: forkhead box; ATM: ataxia telangiectasia mutated; CHK: checkpoint kinase; CAF: cancer-associated fibroblasts; TAM: tumor-associated macrophages; TME: tumor microenvironment.

Possible Homo sapiens genes, matched automatically to the figure's text: TAM, GLI1, CTNNB1, GPT
Possible Mus musculus genes, matched automatically to the figure's text: Tme, Caf, Gli1, Ctnnb1, Gpt
